Reaction: angiotensin I + H2O = angiotensin II + Ile-Leu
Not balanced or not checked.
Compounds:
- angiotensin I (MNXM10710; chebi:147350), C62H89N17O14, charge 0, SMILES CC[C@H](C)[C@H](NC(=O)[C@H](CC1=CC=C(O)C=C1)NC(=O)[C@@H](NC(=O)[C@H](CCCNC(N)=[NH2+])NC(=O)[C@@H]([NH3+])CC(=O)[O-])C(C)C)C(=O)N[C@@H](CC1=CN=CN1)C(=O)N1CCC[C@H]1C(=O)N[C@@H](CC1=CC=CC=C1)C(=O)N[C@@H](CC1=CNC=N1)C(=O)N[C@@H](CC(C)C)C(=O)[O-]
- H2O (WATER; mnx:WATER), H2O, charge 0, SMILES [H]O[H]
- angiotensin II (MNXM3036; chebi:58506), C50H71N13O12, charge 0, SMILES CC[C@H](C)[C@H](NC(=O)[C@H](CC1=CC=C(O)C=C1)NC(=O)[C@@H](NC(=O)[C@H](CCCNC(N)=[NH2+])NC(=O)[C@@H]([NH3+])CC(=O)[O-])C(C)C)C(=O)N[C@@H](CC1=CN=CN1)C(=O)N1CCC[C@H]1C(=O)N[C@@H](CC1=CC=CC=C1)C(=O)[O-]
- Ile-Leu (MNXM727671; sabiorkM:27178), C12H24N2O3, charge 0, SMILES CCC(C)C(N)C(O)=NC(CC(C)C)C(=O)O

The same reaction in each source database:
- SABIO-RK: H2O + Angiotensin I = Angiotensin II + Ile-Leu

Names: chymase
EC numbers: 3.4.21.39 (chymase)
Source identifiers: SABIO-RK 11912
MetaNetX MNXR130907
